Organism: Saccharomyces cerevisiae S288C
EC: 3.5.4.19; 3.6.1.31; 1.1.1.23

Reactions catalysed
1-(5-phosphoribosyl)-ATP + Water => 2 Hydrogen Ion + Pyrophosphate + Phosphoribosyl-AMP
Phosphoribosyl-AMP => Water + PhosphoribosylformiminoAICAR-phosphate
Water + 1-(5-phosphoribosyl)-ATP => Phosphoribosyl-AMP + Hydrogen Ion + Pyrophosphate
L-Histidinol + NAD => Hydrogen Ion + NADH + Histidinal
Histidinal + Water + NAD => Hydrogen Ion + NADH + L-Histidine

Enzyme or complex: histidine biosynthesis trifunctional protein (HIS4, UniProt P00815)